Pathway figure: Signalling pathways of cell surface receptors
Paper: Plant cell surface receptors. Bruno Pok Man Ngou, et al. Plant J. 2026 Mar 23;125(6). PMC13006823, F3
Text mining of the figure suggests these Homo sapiens genes: CERK, NUP85, NUP133, BIN2, PAK6, CS, TF, GLO1

Caption: Signalling pathways of cell surface receptors.The upper box defines the signalling components.(a) PRR signalling pathway.(b) Signalling pathway to establish symbiosis.(c) TMK1 signalling pathway.(d) SGN3 signalling pathway to establish CS.(e) Brassinosteroid signalling pathway.(f) ERECTA signalling pathway.(g) Pollen tube guidance signalling pathway.(h) Signalling pathway induced by cold stress.(i) Self‐incompatible signalling pathway
